MNXR174720: monosaccharide-transporting ATPase

Reaction: beta-D-glucosamine [side 1] + H(+) [side 1] + ADP [side 1] + phosphate [side 1] = beta-D-glucosamine [side 2] + ATP [side 1] + H2O [side 1]
Mass and charge balanced. Transport between compartments.
Compounds:
- beta-D-glucosamine (MNXM1105684; chebi:28393), C6H13NO5, charge 0, SMILES N[C@@H]1[C@@H](O)[C@H](O)[C@@H](CO)O[C@H]1O
- H(+) (MNXM1; mnx:PROTON), H, charge 1, SMILES [H+]
- ADP (MNXM40333; chebi:456216), C10H12N5O10P2, charge -3, SMILES NC1=NC=NC2=C1N=CN2[C@@H]1O[C@H](COP(=O)([O-])OP(=O)([O-])[O-])[C@@H](O)[C@H]1O
- phosphate (MNXM9; chebi:43474), HO4P, charge -2, SMILES [H]OP(=O)([O-])[O-]
- ATP (MNXM3; chebi:30616), C10H12N5O13P3, charge -4, SMILES NC1=NC=NC2=C1N=CN2[C@@H]1O[C@H](COP(=O)([O-])OP(=O)([O-])OP(=O)([O-])[O-])[C@@H](O)[C@H]1O
- H2O (WATER; mnx:WATER), H2O, charge 0, SMILES [H]O[H]
EC numbers: 3.6.3.17 (Transferred entry: 7.5.2.8)

The same reaction in each source database:
- ModelSEED rxn18398 (monosaccharide-transporting ATPase; 3.6.3.17-RXN.ce.metaexp.CPD-12539_CPD-12539; ATP phosphohydrolase (monosaccharide-importing)): H2O [inside] + ATP [inside] + beta-D-Glucosamine [outside] = ADP [inside] + Phosphate [inside] + H+ [inside] + beta-D-Glucosamine [inside]
